Xanthine and guanine salvage pathway
Source: PANTHER, through Pathway Commons. Organism: Homo sapiens.
Genes (4): GDA, HPRT1, PNP, PRTFDC1
Small molecules (12): 2'-deoxyguanosine; 2-deoxyribose 1-phosphate; 5-O-phosphono-alpha-D-ribofuranosyl diphosphate; 9H-xanthine; alpha-D-ribose 1-phosphate; ammonia; guanine; guanosine; guanosine 5'-monophosphate; phosphate(3-); xanthosine; xanthosine 5'-phosphate
The pairs below are inferred automatically from reactions and complexes. Any citations are for those, not for the pair itself.

Binary relations derived from the pathway's reactions:
- GDA catalyses a step that precedes the step catalysed by HPRT1, PRTFDC1.
- guanine is consumed under control of GDA [PMID 2372926, 3966794, 10075721, 19470646]; HPRT1 [PMID 1282899, 2738157, 3008106, 6300847, 6853490, 9132023 and 2 more]; PNP [PMID 6087295, 9305963]; PRTFDC1.
- Each of alpha-D-ribose 1-phosphate, 2-deoxyribose 1-phosphate is consumed under control of PNP.
- Each of 5-O-phosphono-alpha-D-ribofuranosyl diphosphate, 9H-xanthine is consumed under control of HPRT1, PRTFDC1.
- guanine is used to produce ammonia, guanosine 5'-monophosphate; 2'-deoxyguanosine, guanosine [PMID 2104852, 3029074, 6087295, 6771276, 9305963]; 9H-xanthine [PMID 10075721, 19470646].
- alpha-D-ribose 1-phosphate is used to produce guanosine.
- guanosine is used to produce guanosine 5'-monophosphate.
- 5-O-phosphono-alpha-D-ribofuranosyl diphosphate is used to produce guanosine 5'-monophosphate, xanthosine 5'-phosphate.
- 9H-xanthine is used to produce xanthosine 5'-phosphate.
- xanthosine is used to produce alpha-D-ribose 1-phosphate; 9H-xanthine [PMID 6087295, 9305963].
- phosphate(3-) is used to produce 9H-xanthine, alpha-D-ribose 1-phosphate.
- 2-deoxyribose 1-phosphate is used to produce 2'-deoxyguanosine.
- GDA controls production of ammonia; 9H-xanthine [PMID 2372926, 3966794, 10075721, 19470646].
- Each of HPRT1, PRTFDC1 controls production of guanosine 5'-monophosphate, xanthosine 5'-phosphate.
- PNP controls production of 2'-deoxyguanosine, guanosine [PMID 6087295, 9305963].
- guanine reacts with 2-deoxyribose 1-phosphate, 5-O-phosphono-alpha-D-ribofuranosyl diphosphate, alpha-D-ribose 1-phosphate.
- 5-O-phosphono-alpha-D-ribofuranosyl diphosphate reacts with 9H-xanthine.
- xanthosine reacts with phosphate(3-).